Glycolysis, PPP, iNOS, and methyl donors are regulated by Fatp1 overexpression
Metabolic reprogramming through fatty acid transport protein 1 (FATP1) regulates macrophage inflammatory potential and adipose inflammation. Amy R. Johnson, et al. Mol Metab. 2016 Jul;5(7):506-526. PMC4921943, AF9

Glycolysis, PPP, iNOS, and methyl donors are regulated by Fatp1 overexpression. A. Glycolysis, PPP, and the TCA cycle pathway showing statistically significant increases or decreases in FATP1-OE relative to FATP1-EV indicated by arrows. Selected boxplots of altered metabolites are indicated. B. Citrulline and polyamine biosynthesis pathway showing statistically significant increases or decreases in FATP1-OE relative to FATP1-EV indicated by arrows. Selected boxplots of altered metabolites are indicated. Refer to .
